xestospongin B
Homo sapiens, Comparative Toxicogenomics Database, MeSH C078549

Interactions in context:
- BCL2 mutant form promotes the reaction [xestospongin B inhibits the reaction [ITPR1 protein binds to BECN1 protein]] (PMID 19325567)
- BCL2 protein inhibits the reaction [xestospongin B inhibits the reaction [ITPR1 protein binds to BECN1 protein]] (PMID 19325567)
- xestospongin B inhibits the reaction [ITPR1 protein binds to BECN1 protein] (PMID 19325567)

Effects on cell and tissue processes:
- BCL2 protein inhibits the reaction [xestospongin B results in increased autophagy], in HeLa Cells (PMID 19325567)
- xestospongin B results in increased autophagy, in HeLa Cells (PMID 19325567)
